Pathway figure: TRAIL-DR5 related cell death regulation signaling pathway (Das et al
Paper: Advances in the study of death receptor 5. Xuan Qiao, et al. Front Pharmacol. 2025;16(NA). PMC11936945, F1
Possible Homo sapiens genes, matched automatically to the figure's text: MLKL, TRPM7, RIPK3, GSDMC, GSDMD, NLRP3, TNF, TRAF2, CASP8, BID, AIP, BAX, ATR, ATM, CASP3, CASP7, STAT3, CASP9, APAF1, BCL2

Caption: TRAIL-DR5 related cell death regulation signaling pathway (Das et al., 2017; Hu et al., 2019; Gielecińska et al., 2023; Tong et al., 2022; Peng F. et al., 2022; Sanz et al., 2023; Bertheloot et al., 2021; De Meyer et al., 2024; Hadian and Stockwell, 2023; Chen X. et al., 2021; Bedoui et al., 2020; Vandenabeele et al., 2023; Yuan and Ofengeim, 2024; Newton et al., 2021; Hou et al., 2020). Created with BioRender.com, accessed on 10 October 2024
